Secondary metabolite biosynthesis in Uncinocarpus reesii (strain UAMH 1704) (Gymnoascus siglerae)

Class: Secondary metabolite biosynthesis

Member: Non-reducing polyketide synthase uncA, gene uncA, UniProt C4JF72, EC 2.3.1.-
  D-alanyl-[D-alanyl-carrier protein] + 3 malonyl-CoA + 2 H(+) => (8R)-2,4-dihydroxy-8-methyl isoindolinone + holo-[D-alanyl-carrier protein] + 3 CO2 + 3 CoA + H2O [RHEA:85755] PMID:40387549
  Cofactors: pantetheine 4'-phosphate
  Evidence for the pathway: experimental (PMID:40387549)
Member: Nonribosomal peptide synthetase uncD, gene uncD, UniProt C4JF75, EC 6.2.1.54
  holo-[D-alanyl-carrier protein] + D-alanine + ATP => D-alanyl-[D-alanyl-carrier protein] + AMP + diphosphate [RHEA:55132] PMID:40387549
  Cofactors: pantetheine 4'-phosphate
  Evidence for the pathway: experimental (PMID:40387549)
Member: Alanine racemase uncE, gene uncE, UniProt C4JF76, EC 5.1.1.1
  L-alanine => D-alanine [RHEA:20249] PMID:40387549
  Cofactors: pyridoxal 5'-phosphate
  Evidence for the pathway: experimental (PMID:40387549)
Member: Cystathionine gamma-synthase-like protein uncF, gene uncF, UniProt C4JF77, EC 2.5.1.-
  (8R)-2,4-dihydroxy-8-methyl isoindolinone + O-acetyl-L-homoserine => O-isoindolinone-L-homoserine + acetate + H(+) [RHEA:85779] PMID:40387549
  Cofactors: pyridoxal 5'-phosphate
  Function: Cystathionine gamma-synthase-like protein; part of the unc gene cluster that mediates the biosynthesis of the tripeptide D-Isd-L-Ala-L-Gln called isoindolamide B (PubMed:40387549). Within the pathway, uncF catalyzes the gamma-replacement of acetate in O-acetyl-L-homoserine (OAH) with R-dihydroxymethyl isoindolinone to generate the amino acid L-O-isoindolinone-homoserine (L-Isd) (PubMed:40387549). The alanine racemase uncE first catalyzes the interconversion between L-alanine and D-alanine. D-alanine is then activated by the NRPS uncD that transfers it to the PKS uncA to produce R-dihydroxymethyl isoindolinone. UncF then catalyzes the gamma-replacement of acetate in O-acetyl-L-homoserine (OAH) with R-dihydroxymethyl isoindolinone to generate the amino acid L-O-isoindolinone-homoserine (L-Isd). Then, the ATP-grasp enzyme uncK acts as an amide-bond-forming enzyme that activates the carboxylate of L-Leu for condensation with the amino group in L-Isd to give the dipeptide L-Leu-L-Isd. Epimerase uncI converts L-Leu-L-Isd to L-Leu-D-Isd in which C-alpha of the Isd residue is epimerized from L to D. UncH is able to hydrolyze dipeptides L-Leu-L-Isd or L-Leu-D-Isd to yield L-Isd or D-Isd, respectively, along with L-Leu. UncG then produces the tetrapeptide L-Leu-D-Isd-L-Ala-L-Gln by adding L-Ala-L-Gln produced by the dipeptide synthetase uncJ that forms L-Ala-L-Gln from L-Ala and L-Gln. Finally, hydrolysis of L-Leu-D-Isd-L-Ala-L-Gln by uncH leads to the final tripeptide D-Isd-L-Ala-L-Gln called isoindolamide B (PubMed:40387549).
  Evidence for the pathway: experimental (PMID:40387549)
Member: Amide-bond synthetase uncG, gene uncG, UniProt C4JF78, EC 6.2.1.-
  L-leucyl-(O-isoindolinone)-D-homoserine + L-alanyl-L-glutamine + ATP => L-Leu-D-Isd-L-Ala-L-Gln + AMP + diphosphate + H(+) [RHEA:85791] PMID:40387549
  Function: Amide-bond synthetase; part of the unc gene cluster that mediates the biosynthesis of the tripeptide D-Isd-L-Ala-L-Gln called isoindolamide B (PubMed:40387549). Within the pathway, uncG combines the L-Leu-D-Isd dipeptide with the L-Ala-L-Gln dipeptide to yield the tetrapeptide L-Leu-D-Isd-L-Ala-L-Gln (PubMed:40387549). The alanine racemase uncE first catalyzes the interconversion between L-alanine and D-alanine. D-alanine is then activated by the NRPS uncD that transfers it to the PKS uncA to produce R-dihydroxymethyl isoindolinone. UncF then catalyzes the gamma-replacement of acetate in O-acetyl-L-homoserine (OAH) with R-dihydroxymethyl isoindolinone to generate the amino acid L-O-isoindolinone-homoserine (L-Isd). Then, the ATP-grasp enzyme uncK acts as an amide-bond-forming enzyme that activates the carboxylate of L-Leu for condensation with the amino group in L-Isd to give the dipeptide L-Leu-L-Isd. Epimerase uncI converts L-Leu-L-Isd to L-Leu-D-Isd in which C-alpha of the Isd residue is epimerized from L to D. UncH is able to hydrolyze dipeptides L-Leu-L-Isd or L-Leu-D-Isd to yield L-Isd or D-Isd, respectively, along with L-Leu. UncG then produces the tetrapeptide L-Leu-D-Isd-L-Ala-L-Gln by adding L-Ala-L-Gln produced by the dipeptide synthetase uncJ that forms L-Ala-L-Gln from L-Ala and L-Gln. Finally, hydrolysis of L-Leu-D-Isd-L-Ala-L-Gln by uncH leads to the final tripeptide D-Isd-L-Ala-L-Gln called isoindolamide B (PubMed:40387549).
  Evidence for the pathway: experimental (PMID:40387549)
Member: Peptidase uncH, gene uncH, UniProt C4JF79, EC 3.4.14.-
  L-Leu-D-Isd-L-Ala-L-Gln + H2O => isoindolamide B + L-leucine [RHEA:85795] PMID:40387549
  L-leucyl-(O-isoindolinone)-L-homoserine + H2O => O-isoindolinone-L-homoserine + L-leucine [RHEA:85815] PMID:40387549
  L-leucyl-(O-isoindolinone)-D-homoserine + H2O => O-isoindolinone-D-homoserine + L-leucine [RHEA:85823] PMID:40387549
  Function: Peptidase; part of the unc gene cluster that mediates the biosynthesis of the tripeptide D-Isd-L-Ala-L-Gln called isoindolamide B (PubMed:40387549). Within the pathway, uncH hydrolyzes the tetrapeptide L-Leu-D-Isd-L-Ala-L-Gln to yield the final tripeptide D-Isd-L-Ala-L-Gln called isoindolamide B. UncH is also able to hydrolyze dipeptides L-Leu-L-Isd or L-Leu-D-Isd to yield L-O-isoindolinone-homoserine (L-Isd) or D-O-isoindolinone-homoserine (D-Isd), respectively, along with L-Leu (PubMed:40387549). The alanine racemase uncE first catalyzes the interconversion between L-alanine and D-alanine. D-alanine is then activated by the NRPS uncD that transfers it to the PKS uncA to produce R-dihydroxymethyl isoindolinone. UncF then catalyzes the gamma-replacement of acetate in O-acetyl-L-homoserine (OAH) with R-dihydroxymethyl isoindolinone to generate the amino acid L-O-isoindolinone-homoserine (L-Isd). Then, the ATP-grasp enzyme uncK acts as an amide-bond-forming enzyme that activates the carboxylate of L-Leu for condensation with the amino group in L-Isd to give the dipeptide L-Leu-L-Isd. Epimerase uncI converts L-Leu-L-Isd to L-Leu-D-Isd in which C-alpha of the Isd residue is epimerized from L to D. UncH is able to hydrolyze dipeptides L-Leu-L-Isd or L-Leu-D-Isd to yield L-Isd or D-Isd, respectively, along with L-Leu. UncG then produces the tetrapeptide L-Leu-D-Isd-L-Ala-L-Gln by adding L-Ala-L-Gln produced by the dipeptide synthetase uncJ that forms L-Ala-L-Gln from L-Ala and L-Gln. Finally, hydrolysis of L-Leu-D-Isd-L-Ala-L-Gln by uncH leads to the final tripeptide D-Isd-L-Ala-L-Gln called isoindolamide B (PubMed:40387549).
  Evidence for the pathway: experimental (PMID:40387549)
Member: Epimerase uncI, gene uncI, UniProt C4JF80, EC 5.1.1.-
  L-leucyl-(O-isoindolinone)-L-homoserine => L-leucyl-(O-isoindolinone)-D-homoserine [RHEA:85787] PMID:40387549
  Cofactors: Mg(2+)
  Evidence for the pathway: experimental (PMID:40387549)
Member: ATP-grasp enzyme uncJ, gene uncJ, UniProt C4JF81, EC 6.3.2.-
  L-glutamine + L-alanine + ATP => L-alanyl-L-glutamine + ADP + phosphate + H(+) [RHEA:85751] PMID:40387549
  Cofactors: Mg(2+), Mn(2+), K(+)
  Function: ATP-grasp enzyme; part of the unc gene cluster that mediates the biosynthesis of the tripeptide D-Isd-L-Ala-L-Gln called isoindolamide B (PubMed:40387549). Within the pathway, uncJ is responsible for the formation of the dipeptide L-Ala-L-Gln from L-Ala and L-Gln (PubMed:40387549). The alanine racemase uncE first catalyzes the interconversion between L-alanine and D-alanine. D-alanine is then activated by the NRPS uncD that transfers it to the PKS uncA to produce R-dihydroxymethyl isoindolinone. UncF then catalyzes the gamma-replacement of acetate in O-acetyl-L-homoserine (OAH) with R-dihydroxymethyl isoindolinone to generate the amino acid L-O-isoindolinone-homoserine (L-Isd). Then, the ATP-grasp enzyme uncK acts as an amide-bond-forming enzyme that activates the carboxylate of L-Leu for condensation with the amino group in L-Isd to give the dipeptide L-Leu-L-Isd. Epimerase uncI converts L-Leu-L-Isd to L-Leu-D-Isd in which C-alpha of the Isd residue is epimerized from L to D. UncH is able to hydrolyze dipeptides L-Leu-L-Isd or L-Leu-D-Isd to yield L-Isd or D-Isd, respectively, along with L-Leu. UncG then produces the tetrapeptide L-Leu-D-Isd-L-Ala-L-Gln by adding L-Ala-L-Gln produced by the dipeptide synthetase uncJ that forms L-Ala-L-Gln from L-Ala and L-Gln. Finally, hydrolysis of L-Leu-D-Isd-L-Ala-L-Gln by uncH leads to the final tripeptide D-Isd-L-Ala-L-Gln called isoindolamide B (PubMed:40387549).
  Evidence for the pathway: experimental (PMID:40387549)
Member: ATP-grasp enzyme uncK, gene uncK, UniProt C4JF82, EC 6.3.2.-
  O-isoindolinone-L-homoserine + L-leucine + ATP => L-leucyl-(O-isoindolinone)-L-homoserine + ADP + phosphate + H(+) [RHEA:85783] PMID:40387549
  Cofactors: Mg(2+), Mn(2+)
  Function: ATP-grasp enzyme; part of the unc gene cluster that mediates the biosynthesis of the tripeptide D-Isd-L-Ala-L-Gln called isoindolamide B (PubMed:40387549). Within the pathway, uncK acts as an amide-bond-forming enzyme that activates the carboxylate of L-Leu for condensation with the amino group in L-O-isoindolinone-homoserine (L-Isd) to give the dipeptide L-Leu-L-Isd (PubMed:40387549). The alanine racemase uncE first catalyzes the interconversion between L-alanine and D-alanine. D-alanine is then activated by the NRPS uncD that transfers it to the PKS uncA to produce R-dihydroxymethyl isoindolinone. UncF then catalyzes the gamma-replacement of acetate in O-acetyl-L-homoserine (OAH) with R-dihydroxymethyl isoindolinone to generate the amino acid L-O-isoindolinone-homoserine (L-Isd). Then, the ATP-grasp enzyme uncK acts as an amide-bond-forming enzyme that activates the carboxylate of L-Leu for condensation with the amino group in L-Isd to give the dipeptide L-Leu-L-Isd. Epimerase uncI converts L-Leu-L-Isd to L-Leu-D-Isd in which C-alpha of the Isd residue is epimerized from L to D. UncH is able to hydrolyze dipeptides L-Leu-L-Isd or L-Leu-D-Isd to yield L-Isd or D-Isd, respectively, along with L-Leu. UncG then produces the tetrapeptide L-Leu-D-Isd-L-Ala-L-Gln by adding L-Ala-L-Gln produced by the dipeptide synthetase uncJ that forms L-Ala-L-Gln from L-Ala and L-Gln. Finally, hydrolysis of L-Leu-D-Isd-L-Ala-L-Gln by uncH leads to the final tripeptide D-Isd-L-Ala-L-Gln called isoindolamide B (PubMed:40387549).
  Evidence for the pathway: experimental (PMID:40387549)
